enterocin (cpd23352) in ModelSEED biochemistry

formula C22H20O10, charge 0, mass 443.0; SMILES COc1cc([C@H]2[C@@]3(O)C(O)[C@H]4C[C@]2(O)[C@](O)(C(=O)O4)C3C(=O)c2ccccc2)oc(=O)c1; InChIKey CTBBEXWJRAPJIZ-LSJIUZMMSA-N

Synonyms: vulgamycin

MetaCyc CPD-12319

Formed in:
- H2O [inside] + ATP [inside] + enterocin [inside] => ADP [inside] + Phosphate [inside] + H+ [inside] + enterocin [outside] (rxn18710, EC 3.6.3.44)